beta-D-Glucosamine (cpd05263) in ModelSEED biochemistry

formula C6H14NO5, charge 1, mass 180.0; SMILES [NH3+][C@@H]1[C@@H](O)[C@H](O)[C@@H](CO)O[C@H]1O; InChIKey MSWZFWKMSRAUBD-QZABAPFNSA-O

KEGG C08349; MetaCyc CPD-12539

Formed in:
- H2O + N-Acetyl-beta-D-glucosamine <=> Acetate + beta-D-Glucosamine (rxn15154, EC 3.5.1.33)
- H2O + N-Sulfo-D-glucosamine => Sulfate + beta-D-Glucosamine (rxn15286, EC 3.10.1.1)
- H2O => beta-D-Glucosamine (rxn15289, EC 3.2.1.165)
- H2O + Chitosan <=> beta-D-Glucosamine (rxn15606, EC 3.2.1.165)
- H2O [inside] + ATP [inside] + beta-D-Glucosamine [outside] => ADP [inside] + Phosphate [inside] + H+ [inside] + beta-D-Glucosamine [inside] (rxn18398, EC 3.6.3.17)
Consumed in:
- Acetyl-CoA + beta-D-Glucosamine <=> CoA + H+ + N-Acetyl-beta-D-glucosamine (rxn15158, EC 2.3.1.3)
- ATP + beta-D-Glucosamine <=> ADP + H+ + D-Glucosamine phosphate (rxn15284, EC 2.7.1.1)
- H2O + O2 + beta-D-Glucosamine => H2O2 + H+ + Glucosaminate (rxn15285, EC 1.1.3.-)
- ITP + beta-D-Glucosamine <=> H+ + IDP + D-Glucosamine phosphate (rxn15287, EC 2.7.1.1)
- dATP + beta-D-Glucosamine <=> H+ + dADP + D-Glucosamine phosphate (rxn15288, EC 2.7.1.1)
- beta-D-Glucosamine + Protein N-pros-phosphohistidine <=> D-Glucosamine phosphate + Protein histidine (rxn15352, EC 2.7.1.69)